Possible Homo sapiens genes, matched automatically to the figure's text: G6PD, GAPDH, PDC

Caption: Diagram of central metabolic pathway. Boxes indicate substrates, and enzymes are next to arrows. Single arrows indicate nonreversible reactions and double arrows are reversible reactions. Dashed arrows indicate multiple enzymatic steps. Enzymes in red are downregulated and green enzymes are upregulated under desiccating conditions. Parentheses indicate the fold expression difference associated with a desiccating environment.
Paper: Transcriptional Regulation of Metabolism Associated With the Increased Desiccation Resistance of the Cactophilic Drosophila mojavensis. Luciano M. Matzkin, et al. Genetics. 2009 Aug;182(4):1279-1288. PMC2728865, F2
Pathway figure: Transcriptional Regulation of Metabolism Associated With the Increased Desiccation Resistance of the Cactophilic Drosophila mojavensis.
